Lipid IV(A) biosynthesis in Photorhabdus laumondii subsp. laumondii (strain DSM 15139 / CIP 105565 / TT01) (Photorhabdus luminescens subsp. laumondii)

Class: Glycolipid biosynthesis

Sub-pathway: lipid IV(A) from (3R)-3-hydroxytetradecanoyl-[acyl-carrier-protein] and UDP-N-acetyl-alpha-D-glucosamine
Step 1 of 6: Acyl-[acyl-carrier-protein]--UDP-N-acetylglucosamine O-acyltransferase, gene lpxA (plu0684), UniProt Q7N8N5, EC 2.3.1.129
  a (3R)-hydroxyacyl-[ACP] + UDP-N-acetyl-alpha-D-glucosamine = a UDP-3-O-[(3R)-3-hydroxyacyl]-N-acetyl-alpha-D-glucosamine + holo-[ACP] [RHEA:67812]
  Location: Cytoplasm
  Function: Involved in the biosynthesis of lipid A, a phosphorylated glycolipid that anchors the lipopolysaccharide to the outer membrane of the cell.
  Evidence for the pathway: by sequence model
Step 2 of 6: UDP-3-O-acyl-N-acetylglucosamine deacetylase, gene lpxC (plu3648), UniProt Q7N153, EC 3.5.1.108
  a UDP-3-O-[(3R)-3-hydroxyacyl]-N-acetyl-alpha-D-glucosamine + H2O = a UDP-3-O-[(3R)-3-hydroxyacyl]-alpha-D-glucosamine + acetate [RHEA:67816]
  Cofactors: Zn(2+)
  Function: Catalyzes the hydrolysis of UDP-3-O-myristoyl-N-acetylglucosamine to form UDP-3-O-myristoylglucosamine and acetate, the committed step in lipid A biosynthesis.
  Evidence for the pathway: by sequence model
Step 3 of 6: UDP-3-O-(3-hydroxymyristoyl)glucosamine N-acyltransferase, gene lpxD (plu0682), UniProt Q7N8N7, EC 2.3.1.191
  a UDP-3-O-[(3R)-3-hydroxyacyl]-alpha-D-glucosamine + a (3R)-hydroxyacyl-[ACP] = a UDP-2-N,3-O-bis[(3R)-3-hydroxyacyl]-alpha-D-glucosamine + holo-[ACP] + H(+) [RHEA:53836]
  UDP-3-O-[(3R)-3-hydroxytetradecanoyl]-alpha-D-glucosamine + (3R)-hydroxytetradecanoyl-[ACP] = UDP-2-N,3-O-bis[(3R)-3-hydroxytetradecanoyl]-alpha-D-glucosamine + holo-[ACP] + H(+) [RHEA:17817]
  Evidence for the pathway: by sequence model
Step 4 of 6: UDP-2,3-diacylglucosamine hydrolase, gene lpxH (plu3806), UniProt Q7N0S3, EC 3.6.1.54
  UDP-2-N,3-O-bis[(3R)-3-hydroxytetradecanoyl]-alpha-D-glucosamine + H2O = 2-N,3-O-bis[(3R)-3-hydroxytetradecanoyl]-alpha-D-glucosaminyl 1-phosphate + UMP + 2 H(+) [RHEA:25213]
  Cofactors: Mn(2+)
  Location: Cell inner membrane; Peripheral membrane protein; Cytoplasmic side
  Function: Hydrolyzes the pyrophosphate bond of UDP-2,3-diacylglucosamine to yield 2,3-diacylglucosamine 1-phosphate (lipid X) and UMP by catalyzing the attack of water at the alpha-P atom. Involved in the biosynthesis of lipid A, a phosphorylated glycolipid that anchors the lipopolysaccharide to the outer membrane of the cell.
  Evidence for the pathway: by sequence model
Step 5 of 6: Lipid-A-disaccharide synthase, gene lpxB (plu0685), UniProt Q7N8N4, EC 2.4.1.182
  2-N,3-O-bis[(3R)-3-hydroxytetradecanoyl]-alpha-D-glucosaminyl 1-phosphate + UDP-2-N,3-O-bis[(3R)-3-hydroxytetradecanoyl]-alpha-D-glucosamine = lipid A disaccharide (E. coli) + UDP + H(+) [RHEA:22668]
  a lipid X + a UDP-2-N,3-O-bis[(3R)-3-hydroxyacyl]-alpha-D-glucosamine = a lipid A disaccharide + UDP + H(+) [RHEA:67828]
  Evidence for the pathway: by sequence model
Step 6 of 6: Tetraacyldisaccharide 4'-kinase, gene lpxK (plu1631), UniProt Q7N6C5, EC 2.7.1.130
  a lipid A disaccharide + ATP = a lipid IVA + ADP + H(+) [RHEA:67840]
  Evidence for the pathway: by sequence model
